Possible Homo sapiens genes, matched automatically to the figure's text: GNAS, MAPK1, MAPK3, GNAL

Caption: Biased signalling from the β2-adrenoceptor in response to propranolol in CHO-K1 cells . The presence of different intracellular signalling proteins (e.g. Gαs or β-arrestin) bound to the β2-adrenoceptor provides an allosteric mechanism for reciprocal interaction between the signalling protein and the orthosteric ligand binding site. However, the extent to which a particular signalling pathway predominates will depend on both the affinity of ligands for particular receptor–effector complexes and the degree of compartmentalisation of these complexes within the cell.
Paper: Evolution of β-blockers: from anti-anginal drugs to ligand-directed signalling. Jillian G. Baker, et al. Trends Pharmacol Sci. 2011 Apr;32(4-2):227-234. PMC3081074, F1
Pathway figure: Biased signalling from the B2-adrenoceptor in response to propranolol in CHO-K1 cells
